MNXR194062: reaction in the MetaNetX namespace

Reaction: gibberellin A20 (MNXM1364181) + CO2 (MNXM13) + H2O (WATER) = H(+) (MNXM1) + gibberellin A19 (MNXM732858) + O2 (MNXM735438)
Mass and charge balanced.

The same reaction in each source database:
- Rhea 60808: gibberellin A19 + O2 + H(+) = gibberellin A20 + CO2 + H2O
